17-alpha-Hydroxyprogesterone
Mus musculus, Comparative Toxicogenomics Database, MeSH D019326

Interactions in context:
- MAMLD1 affects the abundance of 17-alpha-Hydroxyprogesterone (PMID 21559465)
- 17-alpha-Hydroxyprogesterone binds to and results in increased activity of NR1I2 protein (PMID 33049310)

Effects on cell and tissue processes:
- [8-Bromo Cyclic Adenosine Monophosphate results in increased positive regulation of steroid biosynthetic process] which results in increased chemical synthesis of 17-alpha-Hydroxyprogesterone, in Leydig Cells, Cell Line (PMID 29560447)
- [perfluorooctanoic acid affects progesterone metabolic process] which affects the secretion of 17-alpha-Hydroxyprogesterone, in Leydig Cells, Cell Line, Tumor (PMID 30508572)
- [Podophyllotoxin affects steroid metabolic process] which results in increased abundance of 17-alpha-Hydroxyprogesterone, in Heart (PMID 39706312)
